Regulon: PdxR2 regulon
Organism: Stenotrophomonas maltophilia K279a
Source: RegPrecise 3
Regulator type: Transcription factor
Size: 3 genes in 2 operons
Method: comparative genomics reconstruction; positions are relative to the first gene's start codon
Biological process: Pyridoxine/pyridoxal homeostasis
Effector: Pyridoxal-5-phosphate
Regulator family: GntR/MocR
Regulator locus tag: Smlt2930
Regulog: PdxR2 - Xanthomonadales

Regulated operons:
Operon pdxR2
  Site: TTTGGCATAGGACAAA at -16 (score 5.7)
  pdxR2 (Smlt2930): Predicted transcriptional regulator of pyridoxine metabolism, GntR/MocR family
Operon COG0325-COG0518
  Site: TTTGTCCTATGCCAAA at -76 (score 5.7)
  COG0325 (Smlt2931): Predicted pyridoxal phosphate-dependent enzyme, YBL036C type
  COG0518 (Smlt2932): Putative glutamine amidotransferase-like protein
